Ifi205 (MGI:MGI:101847)
GO-CAM causal activity model. Organism: Mus musculus.

Annotated activities:
- Ifi205 has double-stranded DNA binding [PMID 19158679]
- Ifi205 acts causally upstream of or within response to bacterium [PMID 23012479]
- Ifi205 acts causally upstream of or within cellular response to interferon-beta [PMID 19158679]